EC 2.3.1.113: anthranilate N-malonyltransferase (BRENDA)
Reaction: malonyl-CoA + anthranilate = CoA + N-malonylanthranilate
Class: Transferases > Acyltransferases > Transferring groups other than aminoacyl groups
Synonyms: malonyltransferase, anthranilate

Protein in Arachis hypogaea: peanut, cv. fastigiata ("Junagarh-11" or cultivar Shulamit) [Matern 1984]
Substrates and products in Arachis hypogaea: malonyl-CoA + anthranilate -> CoA + N-malonylanthranilate [Matern 1984]; no substrates are D-tryptophan and 3,4-dichloroaniline [Matern 1984]
Activators (+) in Arachis hypogaea: bovine serum albumin (2 mg/ml, activation) [Matern 1984]
KM in Arachis hypogaea: 0.004 mM for malonyl-CoA [Matern 1984]; 0.012 mM for anthranilate [Matern 1984]
Specific activity in Arachis hypogaea: 0.00091 µmol/min/mg [Matern 1984]
Source tissue in Arachis hypogaea: seedling [Matern 1984]
Subunits in Arachis hypogaea: monomer (1 * 51000, SDS-PAGE) [Matern 1984]
Molecular weight in Arachis hypogaea: 50000 Da (gel filtration) [Matern 1984]; 51000 Da (1 * 51000, SDS-PAGE) [Matern 1984]
pH optimum in Arachis hypogaea: 8.8 (broad) [Matern 1984]
pH range in Arachis hypogaea: 7.5-9 (most active) [Matern 1984]
Temperature optimum in Arachis hypogaea: 30 °C (assay at) [Matern 1984]
Storage in Arachis hypogaea: -20°C, inactivtion after 3 months [Matern 1984]; 4°C, considerable loss of activity after several weeks [Matern 1984]; glycerol, 10%, stabilizes during storage [Matern 1984]
Purification in Arachis hypogaea: partial [Matern 1984]

References:
[Matern 1984] Matern, U.; Feser, C.; Heller, W. N-Malonyltransferases from peanut (1984), Arch. Biochem. Biophys., 235, 218-227.